T-box(Phe) regulon
Lactobacillus delbrueckii subsp. bulgaricus ATCC BAA-365, RegPrecise 3

Biological process: Amino acid metabolism
Effector: Phe-tRNA
Regulator family: RF00230
Regulog: T-box(Phe) - Lactobacillaceae
Regulator type: RNA regulatory element
Size: 2 genes in 1 operons
Method: comparative genomics reconstruction; positions are relative to the first gene's start codon

Regulated operons:
- pheS-pheT. Element: ATTAATTACTAAGAA... at -258 (score 107.8). Genes: pheS (LBUL_1383): Phenylalanyl-tRNA synthetase alpha chain (EC 6.1.1.20); pheT (LBUL_1382): Phenylalanyl-tRNA synthetase beta chain (EC 6.1.1.20).
